EC 3.4.14.4: dipeptidyl-peptidase III

Reaction catalysed:
- Release of an N-terminal dipeptide from a peptide comprising four or more residues, with broad specificity. Also acts on dipeptidyl 2-naphthylamides
Other names: dipeptidyl aminopeptidase III; dipeptidyl arylamidase III; DPP III; enkephalinase B; red cell angiotensinase
Comments:
- A cytosolic peptidase that is active at neutral pH.
- It has broad activity on peptides, although it is highly selective for Arg-Arg-2-naphthylamide, at pH 9.2.
- Active in the hydrolysis of enkephalins.
- Belongs to peptidase family M49.
Class: Hydrolases (EC 3.-.-.-) > Acting on peptide bonds (peptidases) (EC 3.4.-.-) > Dipeptidyl-peptidases and tripeptidyl-peptidases (EC 3.4.14.-)
Cofactors recorded on its proteins: Zn(2+) (10)

Swiss-Prot proteins (10 in 10 organisms):
- Bacteroides thetaiotaomicron (strain ATCC 29148 / DSM 2079 / JCM 5827 / CCUG 10774 / NCTC 10582 / VPI-5482 / E50): BT_1846 (Q8A6N1)
- Blaberus craniifer (Death's head cockroach): P83681
- Caldithrix abyssi (strain DSM 13497 / VKM B-2286 / LF13): Cabys_2252 (H1XW48)
- Dictyostelium discoideum (Social amoeba): dpp3-1 (Q557H1)
- Drosophila melanogaster (Fruit fly): DppIII (Q9VHR8)
- Homo sapiens (Human): DPP3 (Q9NY33)
- Mus musculus (Mouse): Dpp3 (Q99KK7)
- Nematostella vectensis (Starlet sea anemone): dpp3 (A7RZW4)
- Rattus norvegicus (Rat): Dpp3 (O55096)
- Saccharomyces cerevisiae (strain ATCC 204508 / S288c) (Baker's yeast): YOL057W (Q08225)
